3-methylsulfonyl-4-piperidinobenzoyl guanidine
organism not stated, Comparative Toxicogenomics Database, MeSH C074107

3-methylsulfonyl-4-piperidinobenzoyl guanidine results in decreased activity of protein:
- SLC9A1, SLC9A2 (PMID 11159350)
